A drug

[Properties]
- Formula: C860H1353N229O255S9
- Exact mass: 19256.7431
- Mol weight: 19268.93
- Type: Peptide
- Sequence: CDLPQTHSLG SRRTLMLLAQ MRRISLFSCL KDRHDFGFPQ EEFGNQFQKA ETIPVLHEMI QQIFNLFSTK DSSAAWDETL LDKFYTELYQ QLNDLEACVI QGVGVTETPL MKEDSILAVR KYFQRITLYL KEKKYSPCAW EVVRAEIMRS FSLSTNLQES LRSKE

[Efficacy]
- Antineoplastic, Antiviral, Biological response modifier

[Diseases]
- Hairy cell leukemia
- Malignant melanoma
- Follicular lymphoma
- Condylomata acuminata
- AIDS-related Kaposi's sarcoma
- Chronic hepatitis C
- Chronic hepatitis B

[Targets]
- IFNAR1
- IFNAR2

[Pathways of the targets]
- Cytokine-cytokine receptor interaction (hsa04060)
- Toll-like receptor signaling pathway (hsa04620)
- JAK-STAT signaling pathway (hsa04630)
- Natural killer cell mediated cytotoxicity (hsa04650)
- Hepatitis C (hsa05160)
- Hepatitis B (hsa05161)
- Kaposi sarcoma-associated herpesvirus infection (hsa05167)
- Pathways in cancer (hsa05200)

[Class]
- Immunological agent
- DG01752  Interferone

Name of this drug: Interferon alfa-2b (USAN)
KEGG drug D02745
Also called: Interferon alfa-2b (genetical recombination) (JAN); Intron A (TN)

[Classification]
- Anatomical Therapeutic Chemical (ATC) classification > L ANTINEOPLASTIC AND IMMUNOMODULATING AGENTS > L03 IMMUNOSTIMULANTS > L03A IMMUNOSTIMULANTS > L03AB Interferons > L03AB05 Interferon alfa-2b
- Drug groups > Immunological agent > DG01752  Interferone > DG01750  Interferon alpha
- Target-based classification of drugs > Signaling molecules and receptors > Cytokine receptors > Interferon receptors > IFNAR1
- Target-based classification of drugs > Signaling molecules and receptors > Cytokine receptors > Interferon receptors > IFNAR2
- Antimicrobials > Antivirals > Entry, fusion or uncoating inhibitor > Interferon
- New drug approvals in Europe [br08329.html] > European public assessment reports (EPAR) authorised medicine

[Comment]
- ATC code: L03AB05
- Chemical structure group: DG01750
- Product (DG01750): D03305<JP>

[Cross-references]
- CAS: 99210-65-8
- PubChem: 47205818
